MNXR159592: 1-O-methyl-Beta-D-glucuronate transport via proton symport (periplasm)

Reaction: PMF [side 1] + 1-O-methyl-Beta-D-glucuronate [side 1] = PMF [side 2] + 1-O-methyl-Beta-D-glucuronate [side 2]
Mass and charge balanced. Transport between compartments.
Compounds:
- PMF (MNXM01; mnx:PMF), H, charge 1, SMILES [H+]
- 1-O-methyl-Beta-D-glucuronate (MNXM1093357; biggM:metglcur)

The same reaction in each source database:
- BiGG METGLCURt2pp (1-O-methyl-Beta-D-glucuronate transport via proton symport (periplasm)): H+ [cytosol] + 1-O-methyl-Beta-D-glucuronate [cytosol] = H+ [periplasm] + 1-O-methyl-Beta-D-glucuronate [periplasm]
